Possible Homo sapiens genes, matched automatically to the figure's text: VPS4A, CHMP1A, HSH2D

Caption: Working model of trafficking of L1 fragments to nucleus upon stimulation of L1 signaling. Stimulation of L1 signaling triggers attachment of one SUMO molecule to the full-length 200-kDa L1 (step 1). Extracellular serine protease-dependent cleavage of the sumoylated L1 results in the generation of a soluble extracellular 135-kDa fragment and a transmembrane 70-kDa fragment containing the intracellular domain and part of the extracellular domain (step 2). The 70-kDa fragment is internalized by endocytosis (step 3) and translocated to endosomal compartments (step 4) from where it is transferred to the ER (step 5). In late endosomes/MVBs, the 70-kDa fragment is packed into intraluminal vesicles (step 6), and after fusion of MVBs with the plasma membrane (step 7), the fragments are released into the extracellular space in association with exosomes (step 8). Through ESCRT-III-associated proteins CHMP1, Alix, and Vps4, the 70-kDa fragment is translocated from the endosomal membrane to the cytoplasm (step 9) followed by import through nuclear pores into the nucleus in association with CHMP1 and in an importin-dependent pathway (step 10). In the nucleus, the 70-kDa fragment may associate with nucleoplasmic proteins or interact with DNA or chromatin-associated proteins (step 11).
Paper: Generation and Nuclear Translocation of Sumoylated Transmembrane Fragment of Cell Adhesion Molecule L1. David Lutz, et al. J Biol Chem. 2012 May 18;287(21):17161-17175. PMC3366775, F9
Pathway figure: Working model of trafficking of L1 fragments to nucleus upon stimulation of L1 signaling
